Organism: Mammalia
Source: CORUM 5.0

Subunits:
1. IL2RB
2. Jak3

Complex: IL2RB-Jak3 complex